Relations of Homo sapiens PAPSS1 in Comparative Toxicogenomics Database, through Pathway Commons
This database curates links between chemicals and genes. Its gene-to-gene pairs are inferred by rule, often only because both genes are linked to the same chemical, so the cited papers may not show a direct effect.

PAPSS1 has its state changed by ADIPOQ [PMID 19081562, 27156127]; AKR1C3 [PMID 19010312, 20036328, 27156127]; AQP7 [PMID 11972053, 32406909]; AQP9 [PMID 11972053, 15065880, 19341753, 28798983, 32406909]; AS3MT [PMID 28537708, 32406909]; BMP15 [PMID 22366471, 27156127]; BMP2 [PMID 23313114, 27156127]; CGA [PMID 19501113, 20378682, 22451503, 27156127]; CGB3 [PMID 8263139, 18191855, 19368227, 20130263, 22429990, 22461451 and 2 more]; CGB5 [PMID 8263139, 18191855, 19368227, 20130263, 22429990, 22461451 and 2 more]; CGB8 [PMID 8263139, 18191855, 19368227, 20130263, 22429990, 22461451 and 2 more]; COMT [PMID 15288375, 27156127]; CTSL [PMID 23968587, 32406909]; CYP19A1 [PMID 9435150, 16024248, 16030167, 16054388, 16569475, 21259292 and 4 more]; CYP1A1 [PMID 27156127, 31374317]; CYP2C19 [PMID 9714305, 27156127]; ESR1 [PMID 16061840, 27156127]; ESRRA [PMID 20351196, 27156127]; FGF8 [PMID 27156127]; FGF9 [PMID 22798350, 27156127]; FSHB [PMID 8263139, 17028438, 18535249, 19081562, 19501113, 22067323 and 12 more]; GDF9 [PMID 22366471, 27156127]; GSTO1 [PMID 16930657, 32406909]; HSD17B1 [PMID 16054388, 18855374, 27156127]; HSD17B12 [PMID 16166196, 17280614, 17641292, 27156127].
PAPSS1 has its state changed by HSD17B2 [PMID 16054388, 27156127]; HSD17B4 [PMID 16054388, 27156127]; HSD17B7 [PMID 16054388, 27156127]; IGF1 [PMID 17656051, 19081562, 21239528, 21315524, 22798350, 23152920 and 2 more]; IGF2 [PMID 24055520, 27156127]; LHB [PMID 8263139, 19394185, 23433069, 27156127]; NAMPT [PMID 23315983, 27156127]; OGA; PNP [PMID 12928150, 19248796, 32406909]; PRL [PMID 2943108, 12650681, 27156127]; SLCO1B1 [PMID 15065880, 16479312, 32406909]; SULT1E1 [PMID 27156127]; TGFB1 [PMID 18635743, 27156127]; TNF [PMID 16030167, 27156127].
PAPSS1 is affected by 1-chloro-2,4-dinitrobenzene; 17beta-estradiol [PMID 27156127]; 4,4'-sulfonyldiphenol [PMID 34186270]; 4-octylphenol [PMID 16223563]; Arsenic Trioxide [PMID 25555879]; Bisphenol B [PMID 34186270]; Diisodecyl phthalate [PMID 16223563]; Dithiothreitol [PMID 15065880]; L-ascorbic acid [PMID 25555879]; N(alpha)-methyl-L-tryptophan [PMID 31054353]; Resveratrol [PMID 23557933]; S-(1,2-dichlorovinyl)-L-cysteine [PMID 35811015]; acrolein [PMID 32699268]; aflatoxin B1 [PMID 20106945]; alpha-pinene [PMID 32699268]; arsenic acid; arsenite(3-) [PMID 23974009, 32406909]; azoxystrobin [PMID 33512557]; benzo[a]pyrene [PMID 32234424]; bis(2-ethylhexyl) phthalate [PMID 16223563]; bisphenol A [PMID 21786754, 25181051, 28505145, 30903817, 31601247, 32981897 and 1 more]; cisplatin [PMID 27594783]; cobalt dichloride [PMID 19320972, 24386269]; cyclosporin A [PMID 25562108]; enzyme inhibitor [PMID 23301498].
PAPSS1 is affected by glycidyl methacrylate [PMID 36641056]; hydrogen peroxide [PMID 21179406]; ivermectin [PMID 32959892]; lead(0) [PMID 19921347, 31636367]; lipopolysaccharide [PMID 35811015]; molybdate; ozone [PMID 32699268]; perchlorate; picoxystrobin [PMID 33512557]; potassium chromate [PMID 22714537]; rotenone [PMID 33512557]; selenic acid; sulforaphane [PMID 31838189]; sunitinib [PMID 31533062]; tert-butyl hydroperoxide [PMID 15336504]; trichostatin A [PMID 28542535]; tris(2-butoxyethyl) phosphate [PMID 29024780]; tungstate; valproic acid [PMID 21427059, 29154799]; volatile organic compound [PMID 32699268].
PAPSS1 is in a complex with ESR1; G3BP1.